10-carboxy-3-deoxycarminomycin (cpd33696) in ModelSEED biochemistry

formula C27H29NO11, charge 0, mass 543.526; SMILES CC[C@@]1(O)C[C@H](O[C@H]2C[C@H]([NH3+])[C@H](O)[C@H](C)O2)C2=C(C(=O)c3c(c(O)c4c(O)cccc4c3O)C2=O)[C@H]1C(=O)[O-]; InChIKey KCVAAXVYLIDSOX-AGMCFEMXSA-N

MetaCyc CPD-15739

Consumed in:
- S-Adenosyl-L-methionine + 10-carboxy-3-deoxycarminomycin <=> S-Adenosyl-homocysteine + H+ + 10-carboxy-13-deoxydaunorubicin (rxn41391, EC 2.1.1.292)
- H+ + 10-carboxy-3-deoxycarminomycin => CO2 + 13-Deoxycarminomycin (rxn41577)
- H+ + Methanol + 10-carboxy-3-deoxycarminomycin => H2O + Rhodomycin D (rxn43993)